MNXR146527: NADPH:oxidized-thioredoxin oxidoreductase

Reaction: H(+) (MNXM1) + Thioredoxin disulfide (MNXM729077) + NADPH (MNXM738702) = NADP(+) (MNXM5) + Thioredoxin (MNXM741334)
Mass and charge balanced.
Compounds:
- H(+) (MNXM1; mnx:PROTON), H, charge 1, SMILES [H+]
- Thioredoxin disulfide (MNXM729077; keggC:C00343), C10H12N4O4S2*4, charge 0, SMILES [*]N[C@H]1CSSC[C@@H](C([*])=O)NC(=O)[C@H]([*])NC(=O)[C@H]([*])NC1=O
- NADPH (MNXM738702; chebi:57783), C21H26N7O17P3, charge -4, SMILES NC(=O)C1=CN([C@@H]2O[C@H](COP(=O)([O-])OP(=O)([O-])OC[C@H]3O[C@@H](N4C=NC5=C4N=CN=C5N)[C@H](OP(=O)([O-])[O-])[C@@H]3O)[C@@H](O)[C@H]2O)C=CC1
- NADP(+) (MNXM5; chebi:58349), C21H25N7O17P3, charge -3, SMILES NC(=O)C1=CC=C[N+]([C@@H]2O[C@H](COP(=O)([O-])OP(=O)([O-])OC[C@H]3O[C@@H](N4C=NC5=C4N=CN=C5N)[C@H](OP(=O)([O-])[O-])[C@@H]3O)[C@@H](O)[C@H]2O)=C1
- Thioredoxin (MNXM741334; keggC:C00342), C10H14N4O4S2*4, charge 0, SMILES [*]N[C@@H](CS)C(=O)N[C@@H]([*])C(=O)N[C@@H]([*])C(=O)N[C@@H](CS)C([*])=O
EC numbers: 1.8.1.9 (thioredoxin-disulfide reductase (NADPH))

The same reaction in each source database:
- KEGG R02016 (NADPH:oxidized-thioredoxin oxidoreductase): Thioredoxin + NADP+ <=> Thioredoxin disulfide + NADPH + H+
